cytidine-5'-diphosphate-glycerol biosynthesis

Organisms with evidence: Streptococcus pneumoniae 23F
Source: MetaCyc
The source copy stores no step order; order and directions below are inferred from shared metabolites.

Reactions in order:
1. dihydroxyacetone + NAD(P)H + H+ => glycerol + NAD(P)+ (EC 1.1.1.-; RXN-11708)
   enzyme: 1,3-dihydroxyacetone reductase [Streptococcus pneumoniae], encoded by gtp1 (Q9R921); activated by Fe2+; inhibited by Ni2+, Cu2+
2. DL-glyceraldehyde + NAD(P)H + H+ => glycerol + NAD(P)+ (EC 1.1.1.-; RXN-11709)
   enzyme: glyceraldehyde reductase [Streptococcus pneumoniae], encoded by gtp1 (Q9R921)
3. glycerol + ATP => H+ + glycerol 2-phosphate + ADP (EC 2.7.1.-; RXN-11710)
   enzyme: glycerol-2-phosphotransferase [Streptococcus pneumoniae], encoded by gtp3 (Q9R919)
   follows step 1
4. glycerol 2-phosphate + CTP + H+ => CDP-2-glycerol + diphosphate (EC 2.7.7.-; RXN-11711)
   enzyme: glycerol-2-phosphate cytidylyltransfrase [Streptococcus pneumoniae], encoded by gtp2 (Q9R920); activated by Mg2+; inhibited by EDTA, Cu2+, Ni2+

Genes (3): gtp1, gtp3, gtp2

Identifier: PWY-6626
Synonyms: CDP-2-glycerol biosynthesis
Pathway class: Cell Wall Biosynthesis
Expected taxonomic range: Bacteria
Key reactions: glycerol-2-phosphate cytidylyltransfrase; glycerol-2-phosphotransferase
